CYP2C9 inducer
KEGG drug group DG02886

Class
  Metabolizing enzyme inducer

Members
  Aprepitant
  D02968  Aprepitant (JAN/USP/INN)  <JP/US>
  D10895  Fosaprepitant (INN)
  D06597  Fosaprepitant dimeglumine (USAN); Fosaprepitant meglumine (JAN)  <JP/US>
  Bosentan
  D07538  Bosentan (INN)
  D01227  Bosentan (USAN); Bosentan hydrate (JAN)  <JP/US>
  D00879  Rifapentine (USAN/INN)  <US>
  D00427  Ritonavir (JAN/USP/INN)  <JP/US>
  D10801  Letermovir (JAN/USAN/INN)  <JP/US>
  Dabrafenib
  D10064  Dabrafenib (USAN)
  D10104  Dabrafenib mesylate (USAN); Dabrafenib mesilate (JAN)  <JP/US>
  D11040  Apalutamide (JAN/INN)  <JP/US>
  Phenobarbital
  D00506  Phenobarbital (JP19/USP/INN)  <JP>
  D00701  Phenobarbital sodium (JAN/USP/INN)  <JP/US>
  D08356  Phenobarbital diethylamine
  Risovalisib
  D12836  Risovalisib (INN)
  D12837  Risovalisib mesilate hydrate (JAN)  <JP>
